Dihydrobiopterin <=> 7,8-Dihydrobiopterin
KEGG reaction R11767

## Equation
Dihydrobiopterin <=> 7,8-Dihydrobiopterin

## Compounds
- Dihydrobiopterin (C00268, C9H13N5O3)
- 7,8-Dihydrobiopterin (C02953, C9H13N5O3)

## Pathways
- Folate biosynthesis (map00790)
- Metabolic pathways (map01100)

## Comment
- non-enzymatic
